Schematic representation of the interaction of tumor cells with the immune system.Notes: Upper panel represents the unperturbed mechanism of interaction between PD1 with PD-L1 in homeostasis conditions
Understanding the role of PD-L1/PD1 pathway blockade and autophagy in cancer therapy. Marianela Robainas, et al. Onco Targets Ther. 2017;10:1803-1807. PMC5370068, Figure 1

Schematic representation of the interaction of tumor cells with the immune system.Notes: Upper panel represents the unperturbed mechanism of interaction between PD1 with PD-L1 in homeostasis conditions. Lower panel demonstrates the effects of the blockade of the interaction between a tumor cell and a lymphocyte T-cell when there is a PD1 and or PD-L1 inhibitor present (X). It shows the upregulation of autophagy as a defense mechanism.Abbreviations: IFNγR, interferon gamma receptor; MHC, major histocompatibility complex; PD1, programmed cell death receptor-1; PD-L1, programmed cell death receptor-1 ligand; TCR, T-cell receptor.

Text mining of the figure suggests these Homo sapiens genes: TRD, IFNGR1, CD274, TRG, TRA, TRB, IFNG, PDCD1
